Candidate Homo sapiens genes, from OCR of the figure and alias matching: HUS1, CLK2, PRMT5

Caption: (A) The genetic pathway for prmt-5 to regulate DNA damage-induced apoptosis. (B) A proposed molecular model that PRMT-5 functions together with CEP-1 and CBP-1 to regulate egl-1 expression in response to DNA damage.
Paper: Caenorhabditis elegans Protein Arginine Methyltransferase PRMT-5 Negatively Regulates DNA Damage-Induced Apoptosis. Mei Yang, et al. PLoS Genet. 2009 Jun;5(6):e1000514. PMC2691592, Figure 7
Pathway figure: Caenorhabditis elegans Protein Arginine Methyltransferase PRMT-5 Negatively Regulates DNA Damage-Induced Apoptosis
